MYB_TRANSCRIPTION_FACTOR_FAMILY
Arabidopsis thaliana, PlantGSEA

MYB Transcription Factor Family

Collection: other

Genes (130):
AS1, AT4G17780, AtMYB103, DUO1, FLP, HOS10, LAF1, MYB0, MYB1, MYB10, MYB100, MYB101, MYB102, MYB104, MYB105, MYB106, MYB107, MYB108, MYB109, MYB11, MYB110, MYB111, MYB112, MYB113, MYB114,
MYB115, MYB116, MYB117, MYB119, MYB12, MYB120, MYB121, MYB122, MYB13, MYB14, MYB15, MYB16, MYB17, MYB19, MYB2, MYB20, MYB21, MYB22, MYB23, MYB24, MYB25, MYB26, MYB27, MYB28, MYB29,
MYB3, MYB30, MYB305, MYB31, MYB32, MYB33, MYB34, MYB36, MYB37, MYB3R-3, MYB3R-4, MYB3R-5, MYB3R2, MYB4, MYB40, MYB41, MYB42, MYB43, MYB45, MYB46, MYB47, MYB48, MYB49, MYB5, MYB50,
MYB51, MYB52, MYB53, MYB54, MYB55, MYB56, MYB57, MYB58, MYB59, MYB6, MYB60, MYB61, MYB62, MYB63, MYB64, MYB65, MYB66, MYB67, MYB68, MYB69, MYB7, MYB70, MYB72, MYB73, MYB74,
MYB76, MYB77, MYB78, MYB79, MYB80, MYB81, MYB82, MYB83, MYB84, MYB85, MYB86, MYB87, MYB88, MYB89, MYB9, MYB90, MYB92, MYB93, MYB94, MYB95, MYB96, MYB97, MYB98, MYB99, MYBR1,
PAP1, PC-MYB1, RAX2, TDF1, TT2
